Organism: Homo sapiens

Regulation collected from pathway and interaction resources:
- BIRC6+RPS27A complex activates [this gene product] [SIGNOR; PMID 34199813]
- BIRC6+UBA52 complex activates [this gene product] [SIGNOR; PMID 34199813]
- BIRC6+UBB complex activates [this gene product] [SIGNOR; PMID 34199813]
- BIRC6+UBC complex activates [this gene product] [SIGNOR; PMID 34199813]
- RPS27A+UBE2A complex activates [this gene product] [SIGNOR; PMID 34199813]
- RPS27A+UBE2B complex activates [this gene product] [SIGNOR; PMID 34199813]
- RPS27A+UBE2C complex activates [this gene product] [SIGNOR; PMID 34199813]
- RPS27A+UBE2D1 complex activates [this gene product] [SIGNOR; PMID 34199813]
- RPS27A+UBE2D2 complex activates [this gene product] [SIGNOR; PMID 34199813]
- RPS27A+UBE2D3 complex activates [this gene product] [SIGNOR; PMID 34199813]
- RPS27A+UBE2D4 complex activates [this gene product] [SIGNOR; PMID 34199813]
- RPS27A+UBE2E1 complex activates [this gene product] [SIGNOR; PMID 34199813]
- RPS27A+UBE2E2 complex activates [this gene product] [SIGNOR; PMID 34199813]
- RPS27A+UBE2E3 complex activates [this gene product] [SIGNOR; PMID 34199813]
- RPS27A+UBE2G1 complex activates [this gene product] [SIGNOR; PMID 34199813]
- RPS27A+UBE2G2 complex activates [this gene product] [SIGNOR; PMID 34199813]
- RPS27A+UBE2H complex activates [this gene product] [SIGNOR; PMID 34199813]
- RPS27A+UBE2I complex activates [this gene product] [SIGNOR; PMID 34199813]
- RPS27A+UBE2J1 complex activates [this gene product] [SIGNOR; PMID 34199813]
- RPS27A+UBE2J2 complex activates [this gene product] [SIGNOR; PMID 34199813]
- RPS27A+UBE2K complex activates [this gene product] [SIGNOR; PMID 34199813]
- RPS27A+UBE2L3 complex activates [this gene product] [SIGNOR; PMID 34199813]
- RPS27A+UBE2L5 complex activates [this gene product] [SIGNOR; PMID 34199813]
- RPS27A+UBE2L6 complex activates [this gene product] [SIGNOR; PMID 34199813]
- RPS27A+UBE2M complex activates [this gene product] [SIGNOR; PMID 34199813]
- RPS27A+UBE2N complex activates [this gene product] [SIGNOR; PMID 34199813]
- RPS27A+UBE2NL complex activates [this gene product] [SIGNOR; PMID 34199813]
- RPS27A+UBE2Q1 complex activates [this gene product] [SIGNOR; PMID 34199813]
- RPS27A+UBE2Q2 complex activates [this gene product] [SIGNOR; PMID 34199813]
- RPS27A+UBE2R2 complex activates [this gene product] [SIGNOR; PMID 34199813]
- RPS27A+UBE2S complex activates [this gene product] [SIGNOR; PMID 34199813]
- RPS27A+UBE2T complex activates [this gene product] [SIGNOR; PMID 34199813]
- RPS27A+UBE2U complex activates [this gene product] [SIGNOR; PMID 34199813]
- RPS27A+UBE2V1 complex activates [this gene product] [SIGNOR; PMID 34199813]
- RPS27A+UBE2V2 complex activates [this gene product] [SIGNOR; PMID 34199813]
- RPS27A+UBE2W complex activates [this gene product] [SIGNOR; PMID 34199813]
- RPS27A+UBE2Z complex activates [this gene product] [SIGNOR; PMID 34199813]
- UBA52+UBE2A complex activates [this gene product] [SIGNOR; PMID 34199813]
- UBA52+UBE2B complex activates [this gene product] [SIGNOR; PMID 34199813]
- UBA52+UBE2C complex activates [this gene product] [SIGNOR; PMID 34199813]
- UBA52+UBE2D1 complex activates [this gene product] [SIGNOR; PMID 34199813]
- UBA52+UBE2D2 complex activates [this gene product] [SIGNOR; PMID 34199813]
- UBA52+UBE2D3 complex activates [this gene product] [SIGNOR; PMID 34199813]
- UBA52+UBE2D4 complex activates [this gene product] [SIGNOR; PMID 34199813]
- UBA52+UBE2E1 complex activates [this gene product] [SIGNOR; PMID 34199813]
- UBA52+UBE2E2 complex activates [this gene product] [SIGNOR; PMID 34199813]
- UBA52+UBE2E3 complex activates [this gene product] [SIGNOR; PMID 34199813]
- UBA52+UBE2G1 complex activates [this gene product] [SIGNOR; PMID 34199813]
- UBA52+UBE2G2 complex activates [this gene product] [SIGNOR; PMID 34199813]
- UBA52+UBE2H complex activates [this gene product] [SIGNOR; PMID 34199813]
- UBA52+UBE2I complex activates [this gene product] [SIGNOR; PMID 34199813]
- UBA52+UBE2J1 complex activates [this gene product] [SIGNOR; PMID 34199813]
- UBA52+UBE2J2 complex activates [this gene product] [SIGNOR; PMID 34199813]
- UBA52+UBE2K complex activates [this gene product] [SIGNOR; PMID 34199813]
- UBA52+UBE2L3 complex activates [this gene product] [SIGNOR; PMID 34199813]
- UBA52+UBE2L5 complex activates [this gene product] [SIGNOR; PMID 34199813]
- UBA52+UBE2L6 complex activates [this gene product] [SIGNOR; PMID 34199813]
- UBA52+UBE2M complex activates [this gene product] [SIGNOR; PMID 34199813]
- UBA52+UBE2N complex activates [this gene product] [SIGNOR; PMID 34199813]
- UBA52+UBE2NL complex activates [this gene product] [SIGNOR; PMID 34199813]
- UBA52+UBE2Q1 complex activates [this gene product] [SIGNOR; PMID 34199813]
- UBA52+UBE2Q2 complex activates [this gene product] [SIGNOR; PMID 34199813]
- UBA52+UBE2R2 complex activates [this gene product] [SIGNOR; PMID 34199813]
- UBA52+UBE2S complex activates [this gene product] [SIGNOR; PMID 34199813]
- UBA52+UBE2T complex activates [this gene product] [SIGNOR; PMID 34199813]
- UBA52+UBE2U complex activates [this gene product] [SIGNOR; PMID 34199813]
- UBA52+UBE2V1 complex activates [this gene product] [SIGNOR; PMID 34199813]
- UBA52+UBE2V2 complex activates [this gene product] [SIGNOR; PMID 34199813]
- UBA52+UBE2W complex activates [this gene product] [SIGNOR; PMID 34199813]
- UBA52+UBE2Z complex activates [this gene product] [SIGNOR; PMID 34199813]
- UBB+UBE2A complex activates [this gene product] [SIGNOR; PMID 34199813]
- UBB+UBE2B complex activates [this gene product] [SIGNOR; PMID 34199813]
- UBB+UBE2C complex activates [this gene product] [SIGNOR; PMID 34199813]
- UBB+UBE2D1 complex activates [this gene product] [SIGNOR; PMID 34199813]
- UBB+UBE2D2 complex activates [this gene product] [SIGNOR; PMID 34199813]
- UBB+UBE2D3 complex activates [this gene product] [SIGNOR; PMID 34199813]
- UBB+UBE2D4 complex activates [this gene product] [SIGNOR; PMID 34199813]
- UBB+UBE2E1 complex activates [this gene product] [SIGNOR; PMID 34199813]
- UBB+UBE2E2 complex activates [this gene product] [SIGNOR; PMID 34199813]
- UBB+UBE2E3 complex activates [this gene product] [SIGNOR; PMID 34199813]
- UBB+UBE2G1 complex activates [this gene product] [SIGNOR; PMID 34199813]
- UBB+UBE2G2 complex activates [this gene product] [SIGNOR; PMID 34199813]
- UBB+UBE2H complex activates [this gene product] [SIGNOR; PMID 34199813]
- UBB+UBE2I complex activates [this gene product] [SIGNOR; PMID 34199813]
- UBB+UBE2J1 complex activates [this gene product] [SIGNOR; PMID 34199813]
- UBB+UBE2J2 complex activates [this gene product] [SIGNOR; PMID 34199813]
- UBB+UBE2K complex activates [this gene product] [SIGNOR; PMID 34199813]
- UBB+UBE2L3 complex activates [this gene product] [SIGNOR; PMID 34199813]
- UBB+UBE2L5 complex activates [this gene product] [SIGNOR; PMID 34199813]
- UBB+UBE2L6 complex activates [this gene product] [SIGNOR; PMID 34199813]
- UBB+UBE2M complex activates [this gene product] [SIGNOR; PMID 34199813]
- UBB+UBE2N complex activates [this gene product] [SIGNOR; PMID 34199813]
- UBB+UBE2NL complex activates [this gene product] [SIGNOR; PMID 34199813]
- UBB+UBE2Q1 complex activates [this gene product] [SIGNOR; PMID 34199813]
- UBB+UBE2Q2 complex activates [this gene product] [SIGNOR; PMID 34199813]
- UBB+UBE2R2 complex activates [this gene product] [SIGNOR; PMID 34199813]
- UBB+UBE2S complex activates [this gene product] [SIGNOR; PMID 34199813]
- UBB+UBE2T complex activates [this gene product] [SIGNOR; PMID 34199813]
- UBB+UBE2U complex activates [this gene product] [SIGNOR; PMID 34199813]
- UBB+UBE2V1 complex activates [this gene product] [SIGNOR; PMID 34199813]
- UBB+UBE2V2 complex activates [this gene product] [SIGNOR; PMID 34199813]
- UBB+UBE2W complex activates [this gene product] [SIGNOR; PMID 34199813]
- UBB+UBE2Z complex activates [this gene product] [SIGNOR; PMID 34199813]
- UBC+UBE2A complex activates [this gene product] [SIGNOR; PMID 34199813]
- UBC+UBE2B complex activates [this gene product] [SIGNOR; PMID 34199813]
- UBC+UBE2C complex activates [this gene product] [SIGNOR; PMID 34199813]
- UBC+UBE2D1 complex activates [this gene product] [SIGNOR; PMID 34199813]
- UBC+UBE2D2 complex activates [this gene product] [SIGNOR; PMID 34199813]
- UBC+UBE2D3 complex activates [this gene product] [SIGNOR; PMID 34199813]
- UBC+UBE2D4 complex activates [this gene product] [SIGNOR; PMID 34199813]
- UBC+UBE2E1 complex activates [this gene product] [SIGNOR; PMID 34199813]
- UBC+UBE2E2 complex activates [this gene product] [SIGNOR; PMID 34199813]
- UBC+UBE2E3 complex activates [this gene product] [SIGNOR; PMID 34199813]
- UBC+UBE2G1 complex activates [this gene product] [SIGNOR; PMID 34199813]
- UBC+UBE2G2 complex activates [this gene product] [SIGNOR; PMID 34199813]
- UBC+UBE2H complex activates [this gene product] [SIGNOR; PMID 34199813]
- UBC+UBE2I complex activates [this gene product] [SIGNOR; PMID 34199813]
- UBC+UBE2J1 complex activates [this gene product] [SIGNOR; PMID 34199813]
- UBC+UBE2J2 complex activates [this gene product] [SIGNOR; PMID 34199813]
- UBC+UBE2K complex activates [this gene product] [SIGNOR; PMID 34199813]
- UBC+UBE2L3 complex activates [this gene product] [SIGNOR; PMID 34199813]
- UBC+UBE2L5 complex activates [this gene product] [SIGNOR; PMID 34199813]
- UBC+UBE2L6 complex activates [this gene product] [SIGNOR; PMID 34199813]
- UBC+UBE2M complex activates [this gene product] [SIGNOR; PMID 34199813]
- UBC+UBE2N complex activates [this gene product] [SIGNOR; PMID 34199813]
- UBC+UBE2NL complex activates [this gene product] [SIGNOR; PMID 34199813]
- UBC+UBE2Q1 complex activates [this gene product] [SIGNOR; PMID 34199813]
- UBC+UBE2Q2 complex activates [this gene product] [SIGNOR; PMID 34199813]
- UBC+UBE2R2 complex activates [this gene product] [SIGNOR; PMID 34199813]
- UBC+UBE2S complex activates [this gene product] [SIGNOR; PMID 34199813]
- UBC+UBE2T complex activates [this gene product] [SIGNOR; PMID 34199813]
- UBC+UBE2U complex activates [this gene product] [SIGNOR; PMID 34199813]
- UBC+UBE2V1 complex activates [this gene product] [SIGNOR; PMID 34199813]
- UBC+UBE2V2 complex activates [this gene product] [SIGNOR; PMID 34199813]
- UBC+UBE2W complex activates [this gene product] [SIGNOR; PMID 34199813]
- UBC+UBE2Z complex activates [this gene product] [SIGNOR; PMID 34199813]
- GATA1 (Erythroid transcription factor) induces transcription of [this gene product] [HTRI, HTRIdb, DoRothEA confidence D; PMID 19735555]
- GATA3 (Trans-acting T-cell-specific transcription factor GATA-3) induces transcription of [this gene product] [DoRothEA-A, HTRI, HTRIdb, PAZAR, DoRothEA confidence A; PMID 19735555]
- Binding partners, no direction known: CIITA [HINT, HPRD, IntAct, SPIKE; PMID 16600381, 17493635]; POGZ [HuRI, IntAct; PMID 29892012, 32296183]; WDR5 [HINT, HuRI, IntAct; PMID 33961781, 29892012, 32296183]

Intercellular roles and location: intracellular

Target: ZXDC
Identifier: Q2QGD7
Protein name: Zinc finger protein ZXDC